Pathway figure: Pathway analysis showing integration between signaling pathways, transcription factors, and adhesion genes
Paper: Riding the crest of the wave: parallels between the neural crest and cancer in epithelial-to-mesenchymal transition and migration. Davalyn R Powell, et al. Wiley Interdiscip Rev Syst Biol Med. 2013 Jul;5(4):511-522. PMC3739939, F4
Candidate Homo sapiens genes, from OCR of the figure and alias matching: VIM, OCLN, TWIST2, TWIST1, MITF, ZEB1, ZEB2, SOX10, SNAI1, SNAI2

Caption: Pathway analysis showing integration between signaling pathways, transcription factors, and adhesion genes. Wnt and BMP act at the top of the hierarchy to initiate the induction of EMT cascade. The transcriptional network, including Twist1/2, Zeb1/2, Snail1/2, Sox10, and Mitf, is active both in neural crest development and cancer. The transcription factors then interact with adhesion genes on the cell surface including N-cadherin (N-cad), E-cadherin (E-cad), Occludins (Ocln), Claudins (Cldn), and extracellular matrix proteins such as fibronectin (FN) and intermediate filament proteins such as vimentin (Vim). (The network was built with Ingenuity Pathway Analysis, Ingenuity Systems, Inc., Redwood City, CA and modified in Adobe Illustrator).
